G protein beta-gamma dimer (GNB2, GNG8)
Homo sapiens, CORUM

Synonyms: GNB2-GNG8 complex
Functions: signal transduction; regulation of G protein-coupled receptor signaling pathway
Cell line: HEK 293T cells
Purification: affinity chromatography technology
Reference: PMID 19376773

Subunits (2):
- GNB2 (G protein subunit beta 2): Guanine nucleotide-binding protein G(I)/G(S)/G(T) subunit beta-2
- GNG8 (G protein subunit gamma 8): Guanine nucleotide-binding protein G(I)/G(S)/G(O) subunit gamma-8
